MNXR115915: gluconate 2-dehydrogenase (acceptor)

Reaction: D-gluconate (MNXM341) + Acceptor (MNXM8975) = a reduced two electron carrier (MNXM36) + 2-dehydro-D-gluconate (MNXM582)
Not balanced or not checked.
EC numbers: 1.1.99.3 (gluconate 2-dehydrogenase (acceptor))

The same reaction in each source database:
- MetaCyc GLUCONATE-2-DEHYDROGENASE-RXN: D-gluconate + an oxidized electron carrier => 2-keto-D-gluconate + a reduced two electron carrier
- ModelSEED rxn19795 (gluconate 2-dehydrogenase (acceptor); 2-ketogluconate reductase; D-gluconate dehydrogenase; D-gluconate dehydrogenase, 2-keto-D-gluconate-yielding; D-gluconate:(acceptor) 2-oxidoreductase; D-gluconate:acceptor 2-oxidoreductase; GLUCONATE-2-DEHYDROGENASE-RXN.c; gluconate dehydrogenase; gluconate oxidase; gluconic acid dehydrogenase; gluconic dehydrogenase): GLCN + Acceptor = 2-Dehydro-D-gluconate + Donor-H2
- ModelSEED rxn19796 (gluconate 2-dehydrogenase (acceptor); 2-ketogluconate reductase; D-gluconate dehydrogenase; D-gluconate dehydrogenase, 2-keto-D-gluconate-yielding; D-gluconate:(acceptor) 2-oxidoreductase; D-gluconate:acceptor 2-oxidoreductase; GLUCONATE-2-DEHYDROGENASE-RXN.p; gluconate dehydrogenase; gluconate oxidase; gluconic acid dehydrogenase; gluconic dehydrogenase): GLCN + Acceptor = 2-Dehydro-D-gluconate + Donor-H2
